ankyrin repeat and SOCS box protein 10
KEGG ortholog K10332
Symbol: ASB10

Diseases
Primary open angle glaucoma (H00612)

Functional classification
KEGG Orthology (KO) > Brite Hierarchies > Protein families: genetic information processing > Ubiquitin system
Ubiquitin system > Ubiquitin ligases (E3) > Multi subunit type E3 > Cul5 complex > Target recognizing subunit

Genes in model organisms
Homo sapiens (human): ASB10
Mus musculus (house mouse): Asb10
Rattus norvegicus (rat): Asb10
Danio rerio (zebrafish): asb10

References
Kohroki J et al. ASB proteins interact with Cullin5 and Rbx2 to form E3 ubiquitin ligase complexes. FEBS Lett 579:6796-802 (2005) doi:10.1016/j.febslet.2005.11.016
Keller KE et al. Ankyrin repeat and suppressor of cytokine signaling box containing protein-10 is associated with ubiquitin-mediated degradation pathways in trabecular meshwork cells. Mol Vis 19:1639-55 (2013)
